An enzyme

This enzyme is Transferred to 6.3.1.20.
EC 2.7.7.63
Class: Transferases > Transferring phosphorus-containing groups > Nucleotidyltransferases

[Comment]
Transferred entry: lipoate-protein ligase. Now EC 6.3.1.20, lipoate-protein ligase.

[History]
EC 2.7.7.63 created 2006, deleted 2016
